Organism: Homo sapiens
Type: enzyme
EC: 5.1.1.3, 4.3.1.17, 4.3.1.19
General function: Involved in catalytic activity
Specific function: Has low serine dehydratase and threonine dehydratase activity.
Domains: PALP (PF00291)

Associated metabolites
Pyridoxal 5'-phosphate; L-Serine; Pyruvic acid; Ammonia; L-Threonine; 2-Ketobutyric acid

Gene Ontology
Biological process: cellular amino acid metabolic process
Cellular component: mitochondrion
Function: cofactor binding; catalytic activity; binding; pyridoxal phosphate binding
Molecular function: L-threonine ammonia-lyase activity; L-serine ammonia-lyase activity; pyridoxal phosphate binding
Process: metabolic process; cellular metabolic process; cellular amino acid and derivative metabolic process; cellular amino acid metabolic process

References
PMID 15489334, PMID 18342636

Protein: Serine dehydratase-like (gene SDSL, UniProt Q96GA7, HMDBP08972, locus 12q24.13); also called L-serine deaminase, L-serine dehydratase/L-threonine deaminase, L-threonine dehydratase, SDH 2, Serine dehydratase 2, TDH